Pathway: L-arginine biosynthesis
Organism: Limosilactobacillus reuteri subsp. reuteri (strain JCM 1112) (Lactobacillus reuteri)

Class: Amino-acid biosynthesis

Sub-pathway: carbamoyl phosphate from bicarbonate
Step 1 of 1: Carbamoyl phosphate synthase large chain, gene carB (LAR_0080), UniProt B2G564, EC 6.3.4.16, 6.3.5.5
  hydrogencarbonate + L-glutamine + 2 ATP + H2O = carbamoyl phosphate + L-glutamate + 2 ADP + phosphate + 2 H(+) [RHEA:18633]
  hydrogencarbonate + NH4(+) + 2 ATP = carbamoyl phosphate + 2 ADP + phosphate + 2 H(+) [RHEA:18029]
  Cofactors: Mg(2+), Mn(2+)
  Function: Large subunit of the glutamine-dependent carbamoyl phosphate synthetase (CPSase). CPSase catalyzes the formation of carbamoyl phosphate from the ammonia moiety of glutamine, carbonate, and phosphate donated by ATP, constituting the first step of 2 biosynthetic pathways, one leading to arginine and/or urea and the other to pyrimidine nucleotides. The large subunit (synthetase) binds the substrates ammonia (free or transferred from glutamine from the small subunit), hydrogencarbonate and ATP and carries out an ATP-coupled ligase reaction, activating hydrogencarbonate by forming carboxy phosphate which reacts with ammonia to form carbamoyl phosphate.
  Evidence for the pathway: by sequence model

Sub-pathway: L-arginine from L-ornithine and carbamoyl phosphate
Step 2 of 3: Argininosuccinate synthase, gene argG (LAR_0702), UniProt B2G6Y6, EC 6.3.4.5
  L-citrulline + L-aspartate + ATP = 2-(N(omega)-L-arginino)succinate + AMP + diphosphate + H(+) [RHEA:10932]
  Location: Cytoplasm
  Evidence for the pathway: by sequence model
Step 3 of 3: Argininosuccinate lyase, gene argH (LAR_0703), UniProt B2G6Y7, EC 4.3.2.1
  2-(N(omega)-L-arginino)succinate = fumarate + L-arginine [RHEA:24020]
  Location: Cytoplasm
  Evidence for the pathway: by sequence model
